Target family: SLC39 family of metal ion transporters
Class: transporter

Members:
1. Zinc transporter 1: SLC39A1 (solute carrier family 39 member 1)
2. Zinc transporter 2: SLC39A2 (solute carrier family 39 member 2)
3. Zinc transporter 3: SLC39A3 (solute carrier family 39 member 3)
4. Zinc transporter 4: SLC39A4 (solute carrier family 39 member 4)
5. Zinc transporter 5: SLC39A5 (solute carrier family 39 member 5)
6. Zinc transporter 6: SLC39A6 (solute carrier family 39 member 6)
7. Zinc transporter 7: SLC39A7 (solute carrier family 39 member 7)
8. Zinc transporter 8: SLC39A8 (solute carrier family 39 member 8)
9. Zinc transporter 9: SLC39A9 (solute carrier family 39 member 9)
10. Zinc transporter 10: SLC39A10 (solute carrier family 39 member 10)
11. Zinc transporter 11: SLC39A11 (solute carrier family 39 member 11)
12. Zinc transporter 12: SLC39A12 (solute carrier family 39 member 12)
13. Zinc transporter 13: SLC39A13 (solute carrier family 39 member 13)
14. Zinc transporter 14: SLC39A14 (solute carrier family 39 member 14)